Organism: Homo sapiens

Regulation collected from pathway and interaction resources:
FGFR1 (Fibroblast growth factor receptor 1) acts on [this gene product] [Kinexus; PMID 11459840, 12601080]
CSNK2A1 (Casein kinase II subunit alpha) acts on [this gene product] [HPRD, PhosphoPoint; PMID 8270625]
MAPK14 (Mitogen-activated protein kinase 14) acts on [this gene product] [Kinexus; PMID 18411303]
Signalling regulators without a cited paper, each activates [this gene product]: AVPR2, FGF1, FGF2, FGF21, FGF23 [KEGG]
AHR (Aryl hydrocarbon receptor) induces transcription of [this gene product] [ExTRI, Pavlidis2021; PMID 21835898]
HOPX (Homeodomain-only protein) induces transcription of [this gene product] [SIGNOR, TRRUST; PMID 21256618]
MED1 (Mediator of RNA polymerase II transcription subunit 1) induces transcription of [this gene product] [GOA; PMID 17082781]
NCOA3 (Nuclear receptor coactivator 3) induces transcription of [this gene product] [GOA, ReMap, DoRothEA confidence D; PMID 17082781]
PAX6 (Paired box protein Pax-6) represses transcription of [this gene product] [Pavlidis2021; PMID 27818314]
VDR (Vitamin D3 receptor) induces transcription of [this gene product] [GOA; PMID 17082781]

Intercellular roles and location: ecm, extracellular, intracellular, ligand, secreted

Target: FLG
Identifier: P20930
Protein name: Filaggrin